# lpxH, UDP-2,3-diacylglucosamine pyrophosphohydrolase (Escherichia coli K-12)

Lipid-related gene in the LIPID MAPS Proteome Database (LMP007714). Gene ID 949053. UniProt P43341.

Synonyms: ECK0517; JW0513; ybbF
Summary: UDP-2,3-diacylglucosamine hydrolase (LpxH) catalyzes the fourth step in lipid A synthesis. [More information is available at EcoCyc: EG12666].
Biophysicochemical Properties: Kinetic parameters: KM=61.7 uM for UDP-2,3-bis((3R)-3-hydroxymyristoyl)-alpha-D- glucosamine {ECO:0000269 PubMed:12000770}; Vmax=17.2 umol/min/mg enzyme {ECO:0000269 PubMed:12000770}; pH dependence: Optimum pH is 8.0. {ECO:0000269 PubMed:12000770};
Catalytic Activity: UDP-2,3-bis((3R)-3-hydroxymyristoyl)-alpha-D- glucosamine + H(2)O = 2,3-bis((3R)-3-hydroxymyristoyl)-beta-D- glucosaminyl 1-phosphate + UMP. {ECO:0000255 HAMAP-Rule:MF_00575, ECO:0000269 PubMed:12000770, ECO:0000269 PubMed:12000771}.
Enzyme Regulation: Inhibited by Triton X-100.
Function: Catalyzes the hydrolysis of the pyrophosphate bond of UDP-2,3-diacylglucosamine to yield 2,3-diacylglucosamine 1- phosphate (lipid X) and UMP.
Pathway: Glycolipid biosynthesis; lipid IV(A) biosynthesis; lipid IV(A) from (3R)-3-hydroxytetradecanoyl-[acyl-carrier-protein] and UDP-N-acetyl-alpha-D-glucosamine: step 4/6. {ECO:0000255 HAMAP- Rule:MF_00575}.
Similarity: Belongs to the LpxH family. {ECO:0000255 HAMAP- Rule:MF_00575}.
Subcellular Location: Cytoplasm.
KEGG pathways: Lipopolysaccharide biosynthesis; Lipopolysaccharide biosynthesis, KDO2-lipid A; Metabolic pathways
BioCyc pathways: lipid IVA biosynthesis; superpathway of (KDO)2-lipid A biosynthesis; superpathway of lipopolysaccharide biosynthesis
GO function: UDP-2,3-diacylglucosamine hydrolase activity (IDA)
GO process: lipid A biosynthetic process (IDA)
GO component: cytoplasm (IEA); extrinsic component of plasma membrane (EXP)
Domains: Calcineurin-like phosphoesterase domain, apaH type; Metallo-dependent phosphatase-like; UDP-diacylglucosamine_Hdrlase